A drug

## Properties
Formula: C20H28N2O5S. HCl
Exact mass: 444.1486
Mol weight: 444.97

## Efficacy
Antidysuria, alpha1-Adrenergic receptor antagonist

## Targets
ADRA1

## Pathways of the targets
cGMP-PKG signaling pathway (hsa04022)
Neuroactive ligand-receptor interaction (hsa04080)
Vascular smooth muscle contraction (hsa04270)

## Class
Cardiovascular agent
DG01466  Adrenergic receptor antagonist
DG01465  alpha-Adrenergic receptor antagonist
DG01457  alpha1-Adrenergic receptor antagonist

The drug described above: Tamsulosin hydrochloride (JP18/USP)
KEGG drug D01024
Also called: Flomax (TN); Harnal (TN)

## Products
TAMSULOSIN HYDROCHLORIDE (A-S Medication Solutions), TAMSULOSIN HYDROCHLORIDE (A-S Medication Solutions), TAMSULOSIN HYDROCHLORIDE (A-S Medication Solutions), TAMSULOSIN HYDROCHLORIDE (A-S Medication Solutions), TAMSULOSIN HYDROCHLORIDE (A-S Medication Solutions), TAMSULOSIN HYDROCHLORIDE (A-S Medication Solutions), TAMSULOSIN HYDROCHLORIDE (American Health Packaging), TAMSULOSIN HYDROCHLORIDE (Amneal Pharmaceuticals of New York LLC), TAMSULOSIN HYDROCHLORIDE (Aphena Pharma Solutions - Tennessee), TAMSULOSIN HYDROCHLORIDE (Aphena Pharma Solutions - Tennessee), TAMSULOSIN HYDROCHLORIDE (Aphena Pharma Solutions - Tennessee), TAMSULOSIN HYDROCHLORIDE (Aphena Pharma Solutions - Tennessee), TAMSULOSIN HYDROCHLORIDE (Ascend Laboratories), TAMSULOSIN HYDROCHLORIDE (Aurobindo Pharma Limited), TAMSULOSIN HYDROCHLORIDE (AvKARE), TAMSULOSIN HYDROCHLORIDE (AvPAK), TAMSULOSIN HYDROCHLORIDE (Bryant Ranch Prepack), TAMSULOSIN HYDROCHLORIDE (Bryant Ranch Prepack), TAMSULOSIN HYDROCHLORIDE (Bryant Ranch Prepack), TAMSULOSIN HYDROCHLORIDE (Bryant Ranch Prepack), TAMSULOSIN HYDROCHLORIDE (Bryant Ranch Prepack), TAMSULOSIN HYDROCHLORIDE (Bryant Ranch Prepack), TAMSULOSIN HYDROCHLORIDE (Bryant Ranch Prepack), TAMSULOSIN HYDROCHLORIDE (Cardinal Health 107), TAMSULOSIN HYDROCHLORIDE (Cardinal Health 107), TAMSULOSIN HYDROCHLORIDE (Chartwell RX), TAMSULOSIN HYDROCHLORIDE (EXELAN PHARMACEUTICALS), TAMSULOSIN HYDROCHLORIDE (Golden State Medical Supply), TAMSULOSIN HYDROCHLORIDE (Macleods Pharmaceuticals Limited), TAMSULOSIN HYDROCHLORIDE (Major Pharmaceuticals), TAMSULOSIN HYDROCHLORIDE (NCS HealthCare of KY), TAMSULOSIN HYDROCHLORIDE (NorthStar Rx LLC), TAMSULOSIN HYDROCHLORIDE (Northwind Health Company), TAMSULOSIN HYDROCHLORIDE (NuCare Pharmaceuticals), TAMSULOSIN HYDROCHLORIDE (NuCare Pharmaceuticals), TAMSULOSIN HYDROCHLORIDE (NuCare Pharmaceuticals), TAMSULOSIN HYDROCHLORIDE (NuCare Pharmaceuticals), TAMSULOSIN HYDROCHLORIDE (NuCare Pharmaceuticals), TAMSULOSIN HYDROCHLORIDE (PD-Rx Pharmaceuticals), TAMSULOSIN HYDROCHLORIDE (PD-Rx Pharmaceuticals), TAMSULOSIN HYDROCHLORIDE (Preferred Pharmaceuticals), TAMSULOSIN HYDROCHLORIDE (Proficient Rx LP), TAMSULOSIN HYDROCHLORIDE (Proficient Rx LP), TAMSULOSIN HYDROCHLORIDE (Proficient Rx LP), TAMSULOSIN HYDROCHLORIDE (Proficient Rx LP), TAMSULOSIN HYDROCHLORIDE (Proficient Rx LP), TAMSULOSIN HYDROCHLORIDE (Quallent Pharmaceuticals Health LLC), TAMSULOSIN HYDROCHLORIDE (REMEDYREPACK), TAMSULOSIN HYDROCHLORIDE (REMEDYREPACK), TAMSULOSIN HYDROCHLORIDE (Rising Pharma Holdings), TAMSULOSIN HYDROCHLORIDE (Sandoz), TAMSULOSIN HYDROCHLORIDE (St. Mary's Medical Park Pharmacy), TAMSULOSIN HYDROCHLORIDE (St. Mary's Medical Park Pharmacy), TAMSULOSIN HYDROCHLORIDE (Sun Pharmaceutical Industries), TAMSULOSIN HYDROCHLORIDE (Synthon Pharmaceuticals), TAMSULOSIN HYDROCHLORIDE (XLCare Pharmaceuticals), TAMSULOSIN HYDROCHLORIDE (XLCare Pharmaceuticals), TAMSULOSIN HYDROCHLORIDE (Zydus Lifesciences Limited), TAMSULOSIN HYDROCHLORIDE (Zydus Pharmaceuticals USA)

## Classification
Anatomical Therapeutic Chemical (ATC) classification > G GENITO URINARY SYSTEM AND SEX HORMONES > G04 UROLOGICALS > G04C DRUGS USED IN BENIGN PROSTATIC HYPERTROPHY > G04CA Alpha-adrenoreceptor antagonists > G04CA02 Tamsulosin
USP drug classification > Genitourinary Agents > Benign Prostatic Hypertrophy Agents > Tamsulosin
Therapeutic category of drugs in Japan > 2  Agents affecting individual organs > 25  Urogenital and anal organ agents > 259  Miscellaneous > 2590  Miscellaneous
Drug groups > Cardiovascular agent > DG01466  Adrenergic receptor antagonist > DG01465  alpha-Adrenergic receptor antagonist > DG01457  alpha1-Adrenergic receptor antagonist > DG00490  Tamsulosin
Target-based classification of drugs > G Protein-coupled receptors > Rhodopsin family > Adrenaline > ADRA1
Drugs listed in the Japanese Pharmacopoeia > Chemicals

## Comment
Benign prostatic hyperplasia therapy agent
Therapeutic category: 2590
ATC code: G04CA02
Chemical structure group: DG00490
Product (DG00490): D01024<JP/US>
Product (mixture): D11389<US>

## Cross-references
CAS: 106463-17-6
PubChem: 7848087
ChEBI: 9399
LigandBox: D01024
NIKKAJI: J345.184D
